Type: synthetic organic

Targets:
- EP4 receptor [PTGER4] (antagonist; pKi 5.0; human; PMID 10634944)
- EP4 receptor [Ptger4] (antagonist; pKi 5.1; rat; PMID 9537820)
- EP4 receptor [PTGER4] (antagonist; pKi 4.9-5.6; human; PMID 10634944, 10952683)
- TP receptor [TBXA2R] (antagonist; pKi 6.2; human; PMID 10634944)

Ligand: AH23848